Candidate Homo sapiens genes, from OCR of the figure and alias matching: SPRN, LYST, INTU, SMAD5-AS1, PTEN

Caption: Heat map of the pathways of DEGs and DAMs in the flavonoid synthesis pathway under different treatments. Pathways were constructed based on the KEGG pathway and references. The four treatments are CK, Na, Ca, and Na_Ca from left to right. Data in boxes indicate the average expression of DAMs in the four treatments, indicated by circles, where red indicates up-regulation and blue indicates down-regulation. The square under the arrows indicates the average expression of genes corresponding to key enzymes in the biosynthetic pathway under the four treatments, where orange indicates up-regulation and green indicates down-regulation
Paper: Exogenous Calcium Alleviates Oxidative Stress Caused by Salt Stress in Peanut Seedling Roots by Regulating the Antioxidant Enzyme System and Flavonoid Biosynthesis. Yan Gao, et al. Antioxidants (Basel). 2024 Feb;13(2). PMC10886236, F6
Pathway figure: Heat map of the pathways of DEGs and DAMs in the flavonoid synthesis pathway under different treatments
